Left side:
- 3 x malonyl-CoA [malonyl-CoA(5−)]: CHEBI:57384; formula C24H33N7O19P3S, charge -5; SMILES CC(C)(COP(=O)([O-])OP(=O)([O-])OC[C@H]1O[C@@H](n2cnc3c(N)ncnc32)[C@H](O)[C@@H]1OP(=O)([O-])[O-])[C@@H](O)C(=O)NCCC(=O)NCCSC(=O)CC(=O)[O-]
- acetyl-CoA [acetyl-CoA(4−)]: CHEBI:57288; formula C23H34N7O17P3S, charge -4; SMILES CC(=O)SCCNC(=O)CCNC(=O)[C@H](O)C(C)(C)COP(=O)([O-])OP(=O)([O-])OC[C@H]1O[C@@H](n2cnc3c(N)ncnc32)[C@H](O)[C@@H]1OP(=O)([O-])[O-]
- 2 x S-adenosyl-L-methionine [S-adenosyl-L-methionine zwitterion]: CHEBI:59789; formula C15H23N6O5S, charge 1; SMILES C[S+](CC[C@H]([NH3+])C(=O)[O-])C[C@H]1O[C@@H](n2cnc3c(N)ncnc32)[C@H](O)[C@@H]1O
Right side:
- 3,5-dimethylorsellinate: CHEBI:131856; formula C10H11O4, charge -1; SMILES Cc1c(C)c(C(=O)[O-])c(O)c(C)c1O
- 2 x S-adenosyl-L-homocysteine [S-adenosyl-L-homocysteine zwitterion]: CHEBI:57856; formula C14H20N6O5S, charge 0; SMILES Nc1ncnc2c1ncn2[C@@H]1O[C@H](CSCC[C@H]([NH3+])C(=O)[O-])[C@@H](O)[C@H]1O
- 3 x CO2 [carbon dioxide]: CHEBI:16526; formula CO2, charge 0; SMILES O=C=O
- 4 x CoA [coenzyme A(4−)]: CHEBI:57287; formula C21H32N7O16P3S, charge -4; SMILES CC(C)(COP(=O)([O-])OP(=O)([O-])OC[C@H]1O[C@@H](n2cnc3c(N)ncnc32)[C@H](O)[C@@H]1OP(=O)([O-])[O-])[C@@H](O)C(=O)NCCC(=O)NCCS
Reaction SMILES (left to right): CC(C)(COP(=O)([O-])OP(=O)([O-])OC[C@H]1O[C@@H](N2C=NC3=C2N=CN=C3N)[C@H](O)[C@@H]1OP(=O)([O-])[O-])[C@@H](O)C(=O)NCCC(=O)NCCSC(=O)CC(=O)[O-].CC(C)(COP(=O)([O-])OP(=O)([O-])OC[C@H]1O[C@@H](N2C=NC3=C2N=CN=C3N)[C@H](O)[C@@H]1OP(=O)([O-])[O-])[C@@H](O)C(=O)NCCC(=O)NCCSC(=O)CC(=O)[O-].CC(C)(COP(=O)([O-])OP(=O)([O-])OC[C@H]1O[C@@H](N2C=NC3=C2N=CN=C3N)[C@H](O)[C@@H]1OP(=O)([O-])[O-])[C@@H](O)C(=O)NCCC(=O)NCCSC(=O)CC(=O)[O-].CC(=O)SCCNC(=O)CCNC(=O)[C@H](O)C(C)(C)COP(=O)([O-])OP(=O)([O-])OC[C@H]1O[C@@H](N2C=NC3=C2N=CN=C3N)[C@H](O)[C@@H]1OP(=O)([O-])[O-].C[S+](CC[C@H]([NH3+])C(=O)[O-])C[C@H]1O[C@@H](N2C=NC3=C2N=CN=C3N)[C@H](O)[C@@H]1O.C[S+](CC[C@H]([NH3+])C(=O)[O-])C[C@H]1O[C@@H](N2C=NC3=C2N=CN=C3N)[C@H](O)[C@@H]1O>>CC1=C(C)C(C(=O)[O-])=C(O)C(C)=C1O.NC1=NC=NC2=C1N=CN2[C@@H]1O[C@H](CSCC[C@H]([NH3+])C(=O)[O-])[C@@H](O)[C@H]1O.NC1=NC=NC2=C1N=CN2[C@@H]1O[C@H](CSCC[C@H]([NH3+])C(=O)[O-])[C@@H](O)[C@H]1O.O=C=O.O=C=O.O=C=O.CC(C)(COP(=O)([O-])OP(=O)([O-])OC[C@H]1O[C@@H](N2C=NC3=C2N=CN=C3N)[C@H](O)[C@@H]1OP(=O)([O-])[O-])[C@@H](O)C(=O)NCCC(=O)NCCS.CC(C)(COP(=O)([O-])OP(=O)([O-])OC[C@H]1O[C@@H](N2C=NC3=C2N=CN=C3N)[C@H](O)[C@@H]1OP(=O)([O-])[O-])[C@@H](O)C(=O)NCCC(=O)NCCS.CC(C)(COP(=O)([O-])OP(=O)([O-])OC[C@H]1O[C@@H](N2C=NC3=C2N=CN=C3N)[C@H](O)[C@@H]1OP(=O)([O-])[O-])[C@@H](O)C(=O)NCCC(=O)NCCS.CC(C)(COP(=O)([O-])OP(=O)([O-])OC[C@H]1O[C@@H](N2C=NC3=C2N=CN=C3N)[C@H](O)[C@@H]1OP(=O)([O-])[O-])[C@@H](O)C(=O)NCCC(=O)NCCS
Status: approved, chemically balanced.

Enzymes curated in Swiss-Prot (10 proteins, 9 organisms):
- Annulohypoxylon moriforme (Filamentous fungus) (Hypoxylon moriforme): mfmB, Non-reducing polyketide synthase mfmB (P9WEG1; physiological direction left-to-right; experimental; PMID:38404388)
- Aspergillus novofumigatus (strain IBT 16806): nvfA, Non-reducing polyketide synthase nvfA (A0A2I1BSV9; physiological direction left-to-right; experimental; PMID:29968715)
- Aspergillus terreus (strain NIH 2624 / FGSC A1156): trt4, Non-reducing polyketide synthase trt4 (Q0C8A4; physiological direction left-to-right; experimental; PMID:22549923, PMID:22782788)
- Emericella variicolor (Aspergillus stellatus): andM, Non-reducing polyketide synthase andM (A0A097ZPE0; physiological direction left-to-right; experimental; PMID:25216349)
- Aspergillus calidoustus: ausA, Non-reducing polyketide synthase ausA (A0A0U5GFS8; physiological direction left-to-right; by similarity)
- Aspergillus nidulans (strain FGSC A4 / ATCC 38163 / CBS 112.46 / NRRL 194 / M139) (Emericella nidulans): ausA, Non-reducing polyketide synthase ausA (Q5ATJ7; physiological direction left-to-right; curator inference; PMID:21658102, PMID:22329759)
- Penicillium brasilianum: ausA, Non-reducing polyketide synthase ausA (A0A0F7U103; physiological direction left-to-right; by similarity); prhL, Non-reducing polyketide synthase prhL (A0A1E1FFN8; physiological direction left-to-right; by similarity)
- Penicillium roqueforti: adrD, Non-reducing polyketide synthase adrD (A0A1Y0BRF1; physiological direction left-to-right; by similarity)
- Penicillium rubens (strain ATCC 28089 / DSM 1075 / NRRL 1951 / Wisconsin 54-1255) (Penicillium chrysogenum): adrD, Non-reducing polyketide synthase adrD (B6HV32; physiological direction left-to-right; curator inference)

Literature: PMID:22510154, PMID:38404388, PMID:29968715, PMID:22329759, PMID:25216349, PMID:23116177

These participants make up RHEA:49628: 3 malonyl-CoA + acetyl-CoA + 2 S-adenosyl-L-methionine = 3,5-dimethylorsellinate + 2 S-adenosyl-L-homocysteine + 3 CO2 + 4 CoA
Cross-references: MetaCyc RXN-16072
Comment: Published in: Itoh, T., Tokunaga, K., Radhakrishnan, E.K., Fujii, I., Abe, I. Ebizuka, Y. and Kushiro, T. Identification of a key prenyltransferase involved in biosynthesis of the most abundant fungal meroterpenoids derived from 3,5-dimethylorsellinic acid. ChemBioChem 13 (2012) 1132–1135. DOI:10.1002/cbic.201200124
